succinylmonocholine
Homo sapiens, Comparative Toxicogenomics Database, MeSH C035798

Interactions in context:
- BCHE protein results in increased hydrolysis of succinylmonocholine (PMID 4998912)
